ZNF44 (zinc finger protein 44)
Signalling relations curated in SPIKE. Organism: Homo sapiens.

- Interacts with: CSNK2B (Y2H) [PMID 14667819, 17145710]